Curated lipid reactions of one Mus musculus enzyme (SwissLipids):

1. O2 + 1-O-methyl-(5Z,8Z,11Z,14Z)-eicosatetraenoate => 1-O-methyl-(5Z,8Z,10E,12R,14Z)-hydroperoxyiecosatetraenoate (RHEA:41312)

Name of this entry: Alox12b (Arachidonate 12-lipoxygenase, 12R-type, O70582), Mus musculus.